Peptidoglycan biosynthesis in Psychromonas ingrahamii (strain DSM 17664 / CCUG 51855 / 37)

Class: Cell wall biogenesis

Member: Phospho-N-acetylmuramoyl-pentapeptide-transferase, gene mraY (Ping_1144), UniProt A1SU16, EC 2.7.8.13
  UDP-N-acetyl-alpha-D-muramoyl-L-alanyl-gamma-D-glutamyl-meso-2,6-diaminopimeloyl-D-alanyl-D-alanine + di-trans,octa-cis-undecaprenyl phosphate = di-trans,octa-cis-undecaprenyl diphospho-N-acetyl-alpha-D-muramoyl-L-alanyl-D-glutamyl-meso-2,6-diaminopimeloyl-D-alanyl-D-alanine + UMP [RHEA:28386]
  Cofactors: Mg(2+)
  Location: Cell inner membrane; Multi-pass membrane protein
  Evidence for the pathway: by sequence model
Member: UDP-N-acetylglucosamine 1-carboxyvinyltransferase, gene murA (Ping_2881), UniProt A1SYM0, EC 2.5.1.7
  phosphoenolpyruvate + UDP-N-acetyl-alpha-D-glucosamine = UDP-N-acetyl-3-O-(1-carboxyvinyl)-alpha-D-glucosamine + phosphate [RHEA:18681]
  Location: Cytoplasm
  Evidence for the pathway: by sequence model
Member: UDP-N-acetylmuramate--L-alanine ligase, gene murC (Ping_1148), UniProt A1SU20, EC 6.3.2.8
  UDP-N-acetyl-alpha-D-muramate + L-alanine + ATP = UDP-N-acetyl-alpha-D-muramoyl-L-alanine + ADP + phosphate + H(+) [RHEA:23372]
  Location: Cytoplasm
  Function: Cell wall formation.
  Evidence for the pathway: by sequence model
Member: UDP-N-acetylglucosamine--N-acetylmuramyl-(pentapeptide) pyrophosphoryl-undecaprenol N-acetylglucosamine transferase, gene murG (Ping_1147), UniProt A1SU19, EC 2.4.1.227
  di-trans,octa-cis-undecaprenyl diphospho-N-acetyl-alpha-D-muramoyl-L-alanyl-D-glutamyl-meso-2,6-diaminopimeloyl-D-alanyl-D-alanine + UDP-N-acetyl-alpha-D-glucosamine = di-trans,octa-cis-undecaprenyl diphospho-[N-acetyl-alpha-D-glucosaminyl-(1->4)]-N-acetyl-alpha-D-muramoyl-L-alanyl-D-glutamyl-meso-2,6-diaminopimeloyl-D-alanyl-D-alanine + UDP + H(+) [RHEA:31227]
  Location: Cell inner membrane; Peripheral membrane protein; Cytoplasmic side
  Function: Cell wall formation. Catalyzes the transfer of a GlcNAc subunit on undecaprenyl-pyrophosphoryl-MurNAc-pentapeptide (lipid intermediate I) to form undecaprenyl-pyrophosphoryl-MurNAc-(pentapeptide)GlcNAc (lipid intermediate II).
  Evidence for the pathway: by sequence model
